# POLYSACCHARIDE_LYASE_GENE_FAMILIES_POLYSACCHARIDE_LYASE_FAMILY_1

Organism: Arabidopsis thaliana
Source: PlantGSEA

Polysaccharide Lyase Gene Families ,Polysaccharide Lyase Family 1

Genes (23):
- AT1G04680 (Pectin lyase-like superfamily protein)
- AT1G11920 (Pectin lyase-like superfamily protein)
- AT1G30350 (Pectin lyase-like superfamily protein)
- AT2G02720 (Pectate lyase family protein)
- AT3G01270 (Pectate lyase family protein)
- AT3G07010 (Pectin lyase-like superfamily protein)
- AT3G09540 (Pectin lyase-like superfamily protein)
- AT3G24230 (Pectate lyase family protein)
- AT3G24640 (lyase)
- AT3G53190 (Pectin lyase-like superfamily protein)
- AT3G55140 (Pectin lyase-like superfamily protein)
- AT4G13210 (Pectin lyase-like superfamily protein)
- AT4G13710 (Pectin lyase-like superfamily protein)
- AT4G22090 (Pectin lyase-like superfamily protein)
- AT4G24780 (Pectin lyase-like superfamily protein)
- AT59 (Pectate lyase family protein)
- AT5G09280 (Pectin lyase-like superfamily protein)
- AT5G15110 (Pectate lyase family protein)
- AT5G48900 (Pectin lyase-like superfamily protein)
- AT5G55720 (Pectin lyase-like superfamily protein)
- AT5G63180 (Pectin lyase-like superfamily protein)
- PMR6 (Pectin lyase-like superfamily protein)
- RHS14 (root hair specific 14)

Collection: other
